Organism: Mus musculus
Source: PhosphoSitePlus regulatory sites

Modified sites with a known effect (1):
- T71 phosphorylation: IRGLIPDtPEEKPKA | domain PALP | function: enzymatic activity, induced | PMID 20493854

Protein: Srr (serine racemase)
Protein type: Amino Acid Metabolism - glycine, serine and threonine; EC 4.3.1.17; EC 4.3.1.18; EC 5.1.1.18; Isomerase
UniProt: Q9QZX7
